Text mining of the figure suggests these Homo sapiens genes: C5, C2, C3, AN, C4A, C6, C7

Caption: The NF κB signalling pathway. a Schematic representation of the reactions involved. b Clustering of the model parameters reveals that parameters which characterise modules close in the network topology are generally more correlated than those far apart. Sensitivity vectors were calculated for a specific TNF- α stimulation to reflect physiological conditions (increase, plateau, decrease): see Figure 6B in Additional file
Paper: Clustering reveals limits of parameter identifiability in multi-parameter models of biochemical dynamics. Karol Nienałtowski, et al. BMC Syst Biol. 2015;9:65. PMC4587803, Fig. 3
Pathway figure: NF KB signalling pathway
